MAP7 (Homo sapiens): relations recorded in PhosphoSitePlus

MAP7 has its phosphorylation controlled by CDK1 [PMID 16565220, 16964243, 18212344, 18220336, 18234856, 18669648 and 26 more].